Reaction: n UDP-D-galacturonate <=> n UDP + Pectin
KEGG reaction R06278

Equation:
n UDP-D-galacturonate <=> n UDP + Pectin

Enzymes:
* polygalacturonate 4-alpha-galacturonosyltransferase (EC 2.4.1.43)

Comment:
* Same as: R05191
